Organism: not recorded
Cofactors: Fe2+

Reactions catalysed
Tetrahydrobiopterin + L-Phenylalanine + Oxygen => 4a-Carbinolamine tetrahydrobiopterin + L-Tyrosine + Water

Enzyme or complex: Phenylalanine 4-hydroxylase (Phenylalanine hydroxylase, pah, UniProt Q6PHI7)